The Infectious Bronchitis Virus Envelope Small Membrane Protein E (IBV-E) Family (TC 1.A.99)
============================================================

Transporter Classification Database family. Class 1: Channels/Pores; subclass 1.A: α-Type Channels.

The E protein is a 108 aa, 2 TMS protein belived to be a viroporin. It interacts with the membrane (M) protein (Lim et al. 2001). The E protein is a component of the viral envelope that plays a central role in virus morphogenesis and assembly. It seems to be important for creating the membrane curvature needed to acquire the rounded, stable and infectious particle phenotype. The E protein acts as a viroporin, inducing the formation of hydrophilic pores in cellular membranes and mediates ER stress, thereby modulating virion release, apoptosis, viral fitness, and pathogenesis (Li et al. 2019).